microRNA: hsa-miR-1236-3p
Species: Homo sapiens
Database: miRTarBase
Content: experimentally tested microRNA to target interactions; genes are those of the organism named

Repressed targets with strong evidence (6):
- ZEB1 (zinc finger E-box binding homeobox 1): Luciferase reporter assay, qRT-PCR, Western blot (site AGAGAGCAACAATACAAGAGGT, AGAGAGCAACAATACAGGCGCT); PMID 24573236
- RORC (RAR related orphan receptor C): Immunofluorescence, qRT-PCR, Western blot; PMID 26237452
- TCEAL1 (transcription elongation factor A like 1): ChIP-seq, Flow, Immunofluorescence, qRT-PCR, Western blot (site GGCGAGGGACTGGGGGAGGAGG); PMID 25447520
- FLT4 (fms related receptor tyrosine kinase 4): Luciferase reporter assay, pSILAC, qRT-PCR, Western blot (site GCUAGGAAGAGCAGGACU, CCCAGCTATCTAGAGCAGGAC); PMID 22223733
- WNT3A (Wnt family member 3A): Luciferase reporter assay, Western blotting, Immunohistochemistry (IHC), qRT-PCR, In situ hybridization, Flow cytometry; PMID 33133267
- KDR (kinase insert domain receptor): qRT-PCR, Western blot (site GCUAGGAAGAGCAGGACU); PMID 22223733

Weak evidence from CLASH, PMID 23622248 (9):
- H3-3B (H3.3 histone B)
- FOXC1 (forkhead box C1)
- RTL6 (retrotransposon Gag like 6)
- SRSF5 (serine and arginine rich splicing factor 5)
- KPNB1 (karyopherin subunit beta 1)
- KAT6B (lysine acetyltransferase 6B)
- PSMD11 (proteasome 26S subunit, non-ATPase 11)
- FLACC1 (flagellum associated containing coiled-coil domains 1)
- XPO1 (exportin 1)

Weak evidence from HITS-CLIP, PMID 19536157 (50):
ANP32A, ARL11, BACE2, CLTC, CMC4, CMKLR1, COL5A3, CPAP, CSNK1A1, DCLK3, DPY19L4, DTX1, EMCN, FLYWCH2, GBP4, GDF7, GPR146, KBTBD13, KCNK5, KRTAP4-9, LMTK2, MEF2D, MTF2, MTPN, NSG1,
OSTM1, PALM2AKAP2, PIGR, PKHD1, PLEKHO2, PNKD, PPP1R3E, PTPRN2, RAB21, SAMD7, SEC14L6, SETD1A, SETD7, SLC16A5, SLC5A12, SMIM14, THRB, TMEM174, TMEM175, TMEM178B, VAMP1, VMA12, VPREB1, ZNF391, ZNF460

Weak evidence from HITS-CLIP, PMID 23313552 (1):
NSA2

Weak evidence from HITS-CLIP, PMID 23824327 (145):
- ABI2 (abl interactor 2)
- AKIP1 (A-kinase interacting protein 1)
- ANKRD45 (ankyrin repeat domain 45)
- AQP3 (aquaporin 3 (Gill blood group))
- ATP2B3 (ATPase plasma membrane Ca2+ transporting 3)
- ATP6AP1L (ATPase H+ transporting accessory protein 1 like (pseudogene))
- ATXN1 (ataxin 1)
- BICC1 (BicC family RNA binding protein 1)
- C1orf115 (chromosome 1 open reading frame 115)
- C1orf210 (chromosome 1 open reading frame 210)
- C2CD2L (C2CD2 like)
- C8orf33 (chromosome 8 open reading frame 33)
- CABP4 (calcium binding protein 4)
- CAPN13 (calpain 13)
- CASP1 (caspase 1)
- CASTOR2 (cytosolic arginine sensor for mTORC1 subunit 2)
- CCDC134 (coiled-coil domain containing 134)
- CCL16 (C-C motif chemokine ligand 16)
- CDC42EP4 (CDC42 effector protein 4)
- CDH4 (cadherin 4)
- CELF1 (CUGBP Elav-like family member 1)
- CENPL (centromere protein L)
- CENPN (centromere protein N)
- CLDN16 (claudin 16)
- CNNM2 (cyclin and CBS domain divalent metal cation transport mediator 2)
- CYLD (CYLD lysine 63 deubiquitinase)
- DIP2C (DIP2 acetate--CoA ligase C (putative))
- DIS3L (DIS3 like exosome 3'-5' exoribonuclease)
- DNASE1L3 (deoxyribonuclease 1L3)
- DPY19L1 (dpy-19 like C-mannosyltransferase 1)
- DR1 (down-regulator of transcription 1)
- EPB41 (erythrocyte membrane protein band 4.1)
- EPN2 (epsin 2)
- EPX (eosinophil peroxidase)
- ESRRG (estrogen related receptor gamma)
- ESS2 (ess-2 spliceosome associated protein)
- EVC2 (EvC ciliary complex subunit 2)
- EZH2 (enhancer of zeste 2 polycomb repressive complex 2 subunit)
- FAM20B (FAM20B glycosaminoglycan xylosylkinase)
- FAM217B (family with sequence similarity 217 member B)
- FAM53B (family with sequence similarity 53 member B)
- FANCA (FA complementation group A)
- FCHSD1 (FCH and double SH3 domains 1)
- FCRL4 (Fc receptor like 4)
- FHL2 (four and a half LIM domains 2)
- FMN1 (formin 1)
- FOXR2 (forkhead box R2)
- GABRG2 (gamma-aminobutyric acid type A receptor subunit gamma2)
- GAPVD1 (GTPase activating protein and VPS9 domains 1)
- GCNT1 (glucosaminyl (N-acetyl) transferase 1)
- GJD3 (gap junction protein delta 3)
- GP2 (glycoprotein 2)
- GPR26 (G protein-coupled receptor 26)
- GPR55 (G protein-coupled receptor 55)
- HIBADH (3-hydroxyisobutyrate dehydrogenase)
- HMGA1 (high mobility group AT-hook 1)
- HMGB1 (high mobility group box 1)
- HOXA13 (homeobox A13)
- HOXB5 (homeobox B5)
- IBA57 (iron-sulfur cluster assembly factor IBA57)
- IDE (insulin degrading enzyme)
- IKZF2 (IKAROS family zinc finger 2)
- ITGA1 (integrin subunit alpha 1)
- JAGN1 (jagunal vesicle mediated transporter 1)
- KIF1C (kinesin family member 1C)
- KLF2 (KLF transcription factor 2)
- KLF8 (KLF transcription factor 8)
- KLHL4 (kelch like family member 4)
- KSR2 (kinase suppressor of ras 2)
- LGALS8 (galectin 8)
- LIMCH1 (LIM and calponin homology domains 1)
- LZIC (leucine zipper and CTNNBIP1 domain containing)
- MACF1 (microtubule actin crosslinking factor 1)
- MGAT5 (alpha-1,6-mannosylglycoprotein 6-beta-N-acetylglucosaminyltransferase)
- MIA3 (MIA SH3 domain ER export factor 3)
- MIB1 (MIB E3 ubiquitin protein ligase 1)
- MTARC2 (mitochondrial amidoxime reducing component 2)
- MTG1 (mitochondrial ribosome associated GTPase 1)
- MTSS1 (MTSS I-BAR domain containing 1)
- MYBPC1 (myosin binding protein C1)
- MYOCD (myocardin)
- NECTIN4 (nectin cell adhesion molecule 4)
- NODAL (nodal growth differentiation factor)
- NOVA2 (NOVA alternative splicing regulator 2)
- NPTX1 (neuronal pentraxin 1)
- NUDT5 (nudix hydrolase 5)
- NUP214 (nucleoporin 214)
- ONECUT3 (one cut homeobox 3)
- OXSR1 (oxidative stress responsive kinase 1)
- PAGR1 (PAXIP1 associated glutamate rich protein 1)
- PANK3 (pantothenate kinase 3)
- PHF21B (PHD finger protein 21B)
- PIK3C2B (phosphatidylinositol-4-phosphate 3-kinase catalytic subunit type 2 beta)
- PIP4P2 (phosphatidylinositol-4,5-bisphosphate 4-phosphatase 2)
- PITPNM3 (PITPNM family member 3)
- PKIA (cAMP-dependent protein kinase inhibitor alpha)
- PLAAT3 (phospholipase A and acyltransferase 3)
- PLCXD3 (phosphatidylinositol specific phospholipase C X domain containing 3)
- PRDM10 (PR/SET domain 10)
- PRX (periaxin)
- PTGDR2 (prostaglandin D2 receptor 2)
- PTGFRN (prostaglandin F2 receptor inhibitor)
- PTPN14 (protein tyrosine phosphatase non-receptor type 14)
- RAB13 (RAB13, member RAS oncogene family)
- RCAN1 (regulator of calcineurin 1)
- RELA (RELA proto-oncogene, NF-kB subunit)
- RPAP2 (RNA polymerase II associated protein 2)
- S1PR1 (sphingosine-1-phosphate receptor 1)
- SACK1F (scaffolding CK1 anchoring protein F)
- SEL1L3 (SEL1L family member 3)
- SEMA3E (semaphorin 3E)
- SH2B3 (SH2B adaptor protein 3)
- SLC22A6 (solute carrier family 22 member 6)
- SLC25A25 (solute carrier family 25 member 25)
- SLC25A32 (solute carrier family 25 member 32)
- SLC35B1 (solute carrier family 35 member B1)
- SMYD4 (SET and MYND domain containing 4)
- SOWAHC (sosondowah ankyrin repeat domain family member C)
- SPOP (speckle type BTB/POZ protein)
- SPRY4 (sprouty RTK signaling antagonist 4)
- SSR3 (signal sequence receptor subunit 3)
- STARD5 (StAR related lipid transfer domain containing 5)
- STC1 (stanniocalcin 1)
- STON2 (stonin 2)
- TADA2A (transcriptional adaptor 2A)
- TBC1D16 (TBC1 domain family member 16)
- TEAD1 (TEA domain transcription factor 1)
- TENM4 (teneurin transmembrane protein 4)
- THBS2 (thrombospondin 2)
- THEM4 (thioesterase superfamily member 4)
- TIMM10 (translocase of inner mitochondrial membrane 10)
- TLCD2 (TLC domain containing 2)
- TM9SF3 (transmembrane 9 superfamily member 3)
- TMEM156 (transmembrane protein 156)
- TNS4 (tensin 4)
- TXLNB (taxilin beta)
- TYW3 (tRNA-yW synthesizing protein 3 homolog)
- UBXN2A (UBX domain protein 2A)
- USF3 (upstream transcription factor family member 3)
- WDR70 (WD repeat domain 70)
- WT1 (WT1 transcription factor)
- ZCCHC2 (zinc finger CCHC-type containing 2)
- ZDHHC9 (zDHHC palmitoyltransferase 9)
- ZNF638 (zinc finger protein 638)
- ZWINT (ZW10 interacting kinetochore protein)

Weak evidence from HITS-CLIP, PMID 24906430 (1):
- GRAMD1B (GRAM domain containing 1B)

Weak evidence from HITS-CLIP, PMID 27418678 (1):
- MRPS23 (mitochondrial ribosomal protein S23)

Weak evidence from PAR-CLIP, PMID 21572407 (6):
ADIPOR2 CDK6 NKAPD1 PLCL1 TMOD2 ZSCAN12

Weak evidence from PAR-CLIP, PMID 22012620 (5):
- KCTD15 (potassium channel tetramerization domain containing 15)
- AOPEP (aminopeptidase O (putative))
- TMEM119 (transmembrane protein 119)
- AWAT2 (acyl-CoA wax alcohol acyltransferase 2)
- HDHD2 (haloacid dehalogenase like hydrolase domain containing 2)

Weak evidence from PAR-CLIP, PMID 22100165 (3):
- ZNF99 (zinc finger protein 99)
- CLIC4 (CLIC family member 4)
- RNF41 (ring finger protein 41)

Weak evidence from PAR-CLIP, PMID 22291592 (3):
CLCN6, PRELID2, PRMT3

Weak evidence from PAR-CLIP, PMID 23446348 (1):
DSTN

Weak evidence from PAR-CLIP, PMID 23592263 (4):
GBA1, IFNLR1, NAA25, ZNF275

Weak evidence from PAR-CLIP, PMID 24398324 (2):
LRIG2, SH2B1

Weak evidence from PAR-CLIP, PMID 26701625 (2):
- BARX2 (BARX homeobox 2)
- SEMA4B (semaphorin 4B)

Weak evidence from PAR-CLIP, PMID 27292025 (5):
- ATP6V0E1 (ATPase H+ transporting V0 subunit e1)
- LINC03040 (long independently transcribed non-coding RNA 3040)
- POLR1A (RNA polymerase I subunit A)
- PPP6R1 (protein phosphatase 6 regulatory subunit 1)
- TRIM35 (tripartite motif containing 35)
